# TSC1
Type: protein
Organism: Homo sapiens
Identifier: Q92574
Protein name: Hamartin

Curated causal relations that act on it:
1. TSC2 (Tuberin) up-regulates the activity of TSC1 by binding.
  Evidence (PMID 10807585; Homo sapiens, brain, kidney): Furthermore, tsc2 is directly phosphorylated by akt, which is involved in stimulating cell growth and is activated by growth stimulating signals, such as insulin. Tsc2 is inactivated by akt-dependent phosphorylation, which destabilizes tsc2 and disrupts its interaction with tsc1.
2. AMPK (complex: PRKAB2, PRKAG1, PRKAA2, PRKAA1, PRKAG3, PRKAG2, PRKAB1) up-regulates TSC1 by phosphorylation.
  Evidence (PMID 19584320; Homo sapiens): Under energy starvation conditions, the amp-activated protein kinase (ampk) phosphorylates tsc2 and enhances its activity.
  Evidence (PMID 14651849; Homo sapiens): Under energy starvation conditions, the amp-activated protein kinase (ampk) phosphorylates tsc2 and enhances its activity.
3. PRKAA2 (5'-AMP-activated protein kinase catalytic subunit alpha-2) up-regulates TSC1 by phosphorylation; acting in AMPK.
  Evidence (PMID 14651849; Homo sapiens): Under energy starvation conditions, the amp-activated protein kinase (ampk) phosphorylates tsc2 and enhances its activity.
4. FOXO3 (Forkhead box protein O3) up-regulates the quantity of TSC1 by transcriptional regulation.
  Evidence (PMID 20371605; Mus musculus): FoxO3a binds to and transactivates the TSC1 promoter, indicating a key role for FoxO3a in regulating TSC1 expression. Together, these data demonstrate that FoxO3a regulates glycolysis downstream of Akt through transcriptional control of Tsc1
5. CDK1 (Cyclin-dependent kinase 1) down-regulates TSC1 by phosphorylation at Thr1047 (SSSSELStPEKPPHQ), Ser584 (ETSIFTPsPCKIPPP), Thr417 (SLPQATVtPPRKEER); acting in CyclinB/CDK1.
  Evidence (PMID 14551205; Homo sapiens, kidney cancer cell, brain cancer cell, skin cancer cell): Cell cycle-regulated phosphorylation of hamartin, the product of the tuberous sclerosis complex 1 gene, by cyclin-dependent kinase 1/cyclin b.Cyclin-dependent kinase 1 phosphorylates hamartin at three sites, one of which (thr417) is in the hamartin-tuberin interaction domain. Tuberin interacts with phosphohamartin, and tuberin expression attenuates the phosphorylation of exogenous hamartin. Hamartin with alanine mutations in the three cyclin-dependent kinase 1 phosphorylation sites increased the inhibition of p70s6 kinase by the hamartin-tuberin complex
6. CyclinB/CDK1 (complex: CDK1, CCNB1) down-regulates TSC1 by phosphorylation at Ser584 (ETSIFTPsPCKIPPP), Thr1047 (SSSSELStPEKPPHQ), Thr417 (SLPQATVtPPRKEER).
  Evidence (PMID 14551205; Homo sapiens, kidney cancer cell, brain cancer cell, skin cancer cell): Cell cycle-regulated phosphorylation of hamartin, the product of the tuberous sclerosis complex 1 gene, by cyclin-dependent kinase 1/cyclin b.Cyclin-dependent kinase 1 phosphorylates hamartin at three sites, one of which (thr417) is in the hamartin-tuberin interaction domain. Tuberin interacts with phosphohamartin, and tuberin expression attenuates the phosphorylation of exogenous hamartin. Hamartin with alanine mutations in the three cyclin-dependent kinase 1 phosphorylation sites increased the inhibition of p70s6 kinase by the hamartin-tuberin complex
7. ERK1/2 (protein family: MAPK3, MAPK1) down-regulates TSC1 by phosphorylation.
  Evidence (PMID 15851026; Homo sapiens): Here, we show that erk may play a critical role in tsc progression through posttranslational inactivation of tsc2. Erk-dependent phosphorylation leads to tsc1-tsc2 dissociation and markedly impairs tsc2 ability to inhibit mtor signalin.
8. IKBKB (Inhibitor of nuclear factor kappa-B kinase subunit beta) down-regulates TSC1 by phosphorylation at Ser487 (AAISRELsEITTAEA), Ser511 (DSPFYRDsLPGSQRK).
  Evidence (PMID 19188143; Homo sapiens, breast cancer cell, prostate gland cancer cell, leukemia cell, glioblastoma cell): Here we show that ikkbeta, a major downstream kinase in the tnfalpha signaling pathway, physically interacts with and phosphorylates tsc1 at ser487 and ser511, resulting in suppression of tsc1phosphorylation of tsc2 (by akt and erk;refs. 28, 29) and tsc1(by ikkbeta;ref. 30) results in the disruption of the tsc1/2 complex, and thereby activates the oncogenic mtor signaling contributing to tumor progression.
  Evidence (PMID 17693255; Homo sapiens, breast cancer cell): Here we show that ikkbeta, a major downstream kinase in the tnfalpha signaling pathway, physically interacts with and phosphorylates tsc1 at ser487 and ser511, resulting in suppression of tsc1phosphorylation of tsc2 (by akt and erk;refs. 28, 29) and tsc1(by ikkbeta;ref. 30) results in the disruption of the tsc1/2 complex, and thereby activates the oncogenic mtor signaling contributing to tumor progression.
9. MAPK1 (Mitogen-activated protein kinase 1) down-regulates TSC1 by phosphorylation.
  Evidence (PMID 15851026; Homo sapiens): Here, we show that erk may play a critical role in tsc progression through posttranslational inactivation of tsc2. Erk-dependent phosphorylation leads to tsc1-tsc2 dissociation and markedly impairs tsc2 ability to inhibit mtor signalin.
  Evidence (PMID 17671177; Homo sapiens, breast cancer cell, brain cancer cell): Here, we show that erk may play a critical role in tsc progression through posttranslational inactivation of tsc2. Erk-dependent phosphorylation leads to tsc1-tsc2 dissociation and markedly impairs tsc2 ability to inhibit mtor signalin.
10. PLK1 (Serine/threonine-protein kinase PLK1) destabilizes TSC1 by phosphorylation.
  Evidence (PMID 36520312; Homo sapiens): The Hsp90 client Plk1 phosphorylates Sgt1, which had a positive impact on Sgt1 function, whereas phosphorylation of Tsc1 by Plk1 led to its ubiquitination and degradation.
11. CDK1 (Cyclin-dependent kinase 1) acts, with unknown effect, on TSC1 by phosphorylation at Thr417 (SLPQATVtPPRKEER), Ser584 (ETSIFTPsPCKIPPP), Thr1047 (SSSSELStPEKPPHQ).
  Evidence (PMID 14551205; Homo sapiens): In vitro assays showed that cyclin-dependent kinase 1 phosphorylates hamartin at three sites, one of which (thr417) is in the hamartin-tuberin interaction domain.